Reaction: 3,4-dihydroxybenzoate (MNXM1137687) + H2O2 (MNXM732620) = Acceptor (MNXM8975) + 2 H2O (WATER)
Not balanced or not checked.

The same reaction in each source database:
- SABIO-RK: H2O2 + 3,4-Dihydroxybenzoate = 2 H2O + Oxidized donor

Names: lignin peroxidase
EC numbers: 1.11.1.14 (lignin peroxidase)
Source identifiers: SABIO-RK 7019
MetaNetX MNXR133129
